Text mining of the figure suggests these Homo sapiens genes: PAM, RPE, TKT

Caption: Synthetic CO2 fixation pathways for acetyl-CoA synthesis. (A) rGly pathway coupled FDH. (B) Formolase pathway coupled FDH. (C) SACA pathway coupled FDH and partial formolase path. (D) MCC pathway coupled FDH and partial formolase path. (E) MCG cycle coupled CBB cycle. Abbreviation for enzymes (orange in color): FDH, formate dehydrogenase; FtfL, formate-THF ligase; FchA, 5,10-methenyl-THF cyclohydrolase; MtdA, 5,10-methenyl-THF dehydrogenase; GlyA, serine hydroxymethyl-transferase; SdaA, serine deaminase; PDH, pyruvate dehydrogenase; ACS, acetyl-CoA synthase; ACDH, acetaldehyde dehydrogenase; FLS, formolase; DHAK, dihydroxyacetone kinase; TIM, triose phosphate isomerase; GAPD, glyceraldehyde-3-phosphate dehydrogenase; PGK, 3-phosphoglycerate kinase; PGM, phosphoglycerate mutase; Eno, enolase; PK, pyruvate kinase; GLAS, glycolaldehyde synthase; ACPS, acetyl-phosphate synthase; PTA, phosphate acetyltransferase; HPS, hexulose-6-phosphate synthase; PHI, phosphohexulose isomerase; FPK, fructose-6-phosphate phosphoketolase; TAL, transaldolase; TKT, transketolase; RPE, ribulose 5-phosphate epimerase; RPI, ribose-5 phosphate isomerase; Ppc, phosphoenolpyruvate carboxylase; Mdh, malate dehydrogenase; Mtk, malate thiokinase; Mcl, malyl-CoA lyase; Gcl, glyoxylate carboligase; Tsr, tartronate semialdehyde reductase; Gk, glycerate kinase. Abbreviation for metabolites (green in color): DHA, dihydroxyacetone; DHAP, dihydroxyacetone phosphate; GAP, glyceraldehyde 3-phosphate; PGA, 1,3-biphosphoglycerate; PEP, phosphoenolpyruvate; AcP, acetyl phosphate; H6P, hexulose-6-phosphate; Ru5P, ribulose-5 phosphate; F6P, fructose-6-phosphate; R5P, ribose-5 phosphate; E4P, erythrose-4 phosphate; S7P, sedoheptulose-7 phosphate; X5P, xylose-5 phosphate.
Paper: Recent Advances in Developing Artificial Autotrophic Microorganism for Reinforcing CO2 Fixation. Bo Liang, et al. Front Microbiol. 2020;11:592631. PMC7680860, F2
Pathway figure: Synthetic CO2 fixation pathways for acetyl-CoA synthesis
